Pathway figure: The steady state of the Snf1 bBM under glucose deprivation is a point attractor
Paper: Network reconstruction and validation of the Snf1/AMPK pathway in baker’s yeast based on a comprehensive literature review. Timo Lubitz, et al. NPJ Syst Biol Appl. 2015;1:15007. PMC5516868, F4

Caption: The steady state of the Snf1 bBM under glucose deprivation is a point attractor. The end state of the bBM simulation under glucose-deprived conditions visualised on the regulatory graph of the updated network. The bBM was generated automatically based on the final network after validation, and the simulation initiated from the starting states defined in the Methods section. The pale nodes are inactive and the filled nodes are active. The Boolean model is attached in the BooleanNet and BoolNet formats as and , respectively.
